RHEA:47336: 17beta-estradiol + reduced [NADPH--hemoprotein reductase] + O2 = 16beta,17beta-estriol + oxidized [NADPH--hemoprotein reductase] + H2O + H(+)

Left side:
- 17beta-estradiol [17β-estradiol]: CHEBI:16469; formula C18H24O2, charge 0; SMILES C[C@]12CC[C@@H]3c4ccc(O)cc4CC[C@H]3[C@@H]1CC[C@@H]2O
- reduced [NADPH--hemoprotein reductase]: GENERIC:11964; reactive part FMNH2 (CHEBI:57618)
- O2 [dioxygen]: CHEBI:15379; formula O2, charge 0; SMILES O=O
Right side:
- 16beta,17beta-estriol [16β-hydroxyestradiol]: CHEBI:87620; formula C18H24O3, charge 0; SMILES C[C@]12CC[C@@H]3c4ccc(O)cc4CC[C@H]3[C@@H]1C[C@H](O)[C@@H]2O
- oxidized [NADPH--hemoprotein reductase]: GENERIC:11965; reactive part FMN (CHEBI:58210)
- H2O [water]: CHEBI:15377; formula H2O, charge 0; SMILES O
- H(+) [hydron]: CHEBI:15378; formula H, charge 1; SMILES [H+]
Reaction SMILES (left to right): [H][C@@]12CCC3=CC(O)=CC=C3[C@@]1([H])CC[C@]1(C)[C@@H](O)CC[C@@]21[H].CC1=C(C)C=C2C(=C1)NC1=C(NC(=O)NC1=O)N2C[C@H](O)[C@H](O)[C@H](O)COP(=O)([O-])[O-].O=O>>[H][C@@]12CCC3=CC(O)=CC=C3[C@@]1([H])CC[C@]1(C)[C@@H](O)[C@@H](O)C[C@@]21[H].CC1=C(C)C=C2C(=C1)/N=C1/C(=O)[N-]C(=O)N=C1N2C[C@H](O)[C@H](O)[C@H](O)COP(=O)([O-])[O-].[H]O[H].[H+]
Status: approved, chemically balanced.

Enzymes curated in Swiss-Prot (1 proteins, 1 organisms):
- Homo sapiens (Human): CYP3A4, Cytochrome P450 3A4 (P08684; physiological direction left-to-right; experimental; PMID:12865317)

Literature: PMID:12865317
